L-proline biosynthesis I (from L-glutamate)

Source: MetaCyc pathway diagram

Processes:
1. glu + ATP => ADP + γ-L-glutamyl 5-phosphate
   catalysed by: δ1-pyrroline-5-carboxylate synthetase; GK [mitochondrion]; glutamate-5-semialdehyde dehydrogenase / glutamate 5-kinase (inhibited by ADP, pro); ProB (needs or is activated by Mg2+) (inhibited by ADP, pro)
2. NADPH + γ-L-glutamyl 5-phosphate + H+ => phosphate + L-glutamate-5-semialdehyde + NADP+
   catalysed by: glutamate-5-semialdehyde dehydrogenase / glutamate 5-kinase (inhibited by ADP, pro); ProA (inhibited by Ni2+, Cu2+, p-chloromercuribenzoate, 3-(phosphonoacetylamido)-L-alanine); δ1-pyrroline-5-carboxylate synthetase; GK [mitochondrion]
3. L-glutamate-5-semialdehyde => (S)-1-pyrroline-5-carboxylate + H2O + H+
4. NAD(P)H + 2 H+ + (S)-1-pyrroline-5-carboxylate => NAD(P)+ + pro
   catalysed by: pyrroline-5-carboxylate reductase

Identifier: PROSYN-PWY
